Ect2: innate immunity interactions
Curated in InnateDB. Organism: Mus musculus.

- Ect2 physically interacts with Stat3 (physical interaction; Ect2 dna). chromatin immunoprecipitation assays, fibroblast, embryonic fibroblast cell line, PMID 18065416